Regulator: NDT80
Species: Saccharomyces cerevisiae S288C
Database: Saccharomyces Genome Database
Regulator gene: YHR124W, transcription factor NDT80

Activated targets (13):
- CYC8 (YBR112C), transcription regulator CYC8: Northern assay, meiotic cell cycle; RNA-seq, meiotic cell cycle
- CLB3 (YDL155W), B-type cyclin CLB3: Northern assay, sporulation
- DIT1 (YDR403W), Dit1p: Northern assay, sporulation
- SPS1 (YDR523C), putative serine/threonine protein kinase SPS1: Northern assay, sporulation
- CLB1 (YGR108W), B-type cyclin CLB1: Northern assay, sporulation
- CLB6 (YGR109C), B-type cyclin CLB6: Northern assay, sporulation
- NDC80 (YIL144W), kinetochore-associated Ndc80 complex subunit NDC80: Northern assay, meiotic cytokinesis; Western blot, meiotic cytokinesis
- SPC42 (YKL042W), Spc42p: Northern assay, sporulation
- CLB4 (YLR210W), B-type cyclin CLB4: Northern assay, sporulation
- CDC5 (YMR001C), polo kinase CDC5: Northern assay, meiotic cell cycle; RNA-seq, meiotic cell cycle
- HRR25 (YPL204W), serine/threonine protein kinase HRR25: RNA-seq, meiotic cell cycle
- SMK1 (YPR054W), mitogen-activated protein kinase SMK1: Northern assay, sporulation
- CLB5 (YPR120C), B-type cyclin CLB5: Northern assay, sporulation
